MNXR172558: 14725

Reaction: aldehydo-D-glucose [side 1] + Na(+) [side 2] = aldehydo-D-glucose [side 2] + Na(+) [side 1]
Mass and charge balanced. Transport between compartments.

The same reaction in each source database:
- SABIO-RK 14725#2 (14725): Na+ [outside] + Glucose [inside] <=> Na+ [inside] + Glucose [outside]
